SBML model, repository sybila/biodivine-boolean-models: Lymphoid and myeloid cell specification and transdifferentiation

Publication: PMID 28584084

Blood cells are derived from a common set of hematopoietic stem cells, which differentiate into more specific progenitors of the myeloid and lymphoid lineages, ultimately leading to differentiated cells. This developmental process is controlled by a complex regulatory network involving cytokines and their receptors, transcription factors, and chromatin remodelers. Using public data and data from our own molecular genetic experiments (quantitative PCR, Western blot, EMSA) or genome-wide assays (RNA-sequencing, ChIP-sequencing), we have assembled a comprehensive regulatory network encompassing the main transcription factors and signaling components involved in myeloid and lymphoid development. Focusing on B-cell and macrophage development, we defined a qualitative dynamical model recapitulating cytokine-induced differentiation of common progenitors, the effect of various reported gene knockdowns, and the reprogramming of pre-B cells into macrophages induced by the ectopic expression of specific transcription factors. The resulting network model can be used as a template for the integration of new hematopoietic differentiation and transdifferentiation data to foster our understanding of lymphoid/myeloid cell-fate decisions.

Compartments: extracellular; cytosol

Species
- Csf1: symbol S_2; in extracellular; fixed. Uniprot ID: P09603 Protein: Macrophage colony-stimulating factor 1 Gene: CSF1
- IL7: symbol S_3; in extracellular; fixed. Uniprot ID: P13232 Protein: Interleukin-7 Gene: IL7
- IL7r_activated: symbol S_1; in cytosol; initial 0; levels 0-1. Uniprot ID: P16871 Protein: Interleukin-7 receptor subunit alpha Gene: IL7R Activated from of IL7R
- Id2: symbol S_4; in cytosol; initial 0; levels 0-1. Uniprot ID: Q02363 Protein: DNA-binding protein inhibitor ID-2 Gene: ID2
- E2A_gene: symbol S_5; in cytosol; initial 0; levels 0-1. Uniprot ID: P15923 Protein: Transcription factor E2-alpha Gene: TCF3
- Ebf1_gene: symbol S_6; in cytosol; initial 0; levels 0-1. Uniprot ID: Q9UH73 Protein: Transcription factor COE1 Gene: EBF1
- Ebf1: symbol S_7; in cytosol; initial 0; levels 0-1. Uniprot ID: Q9UH73 Protein: Transcription factor COE1 Gene: EBF1
- Cebpb: symbol S_8; in cytosol; initial 0; levels 0-1. Uniprot ID: P17676 Protein Name: CCAAT/enhancer-binding protein beta Gene: CEBPB
- Foxo1: symbol S_9; in cytosol; initial 0; levels 0-1. Uniprot ID: Q12778 Protein: Forkhead box protein O1 Gene: FOXO1
- Mef2c: symbol S_10; in cytosol; initial 0; levels 0-1. Uniprot ID: Q06413 Protein: Myocyte-specific enhancer factor 2C Gene: MEF2C
- Cebpa: symbol S_11; in cytosol; initial 0; levels 0-1. Uniprot ID: P49715 Protein Name: CCAAT/enhancer-binding protein alpha Gene Name: CEBPA Refers to the activated from of the gene.
- E2A: symbol S_12; in cytosol; initial 0; levels 0-1. Uniprot ID: P15923 Protein: Transcription factor E2-alpha Gene: TCF3
- Gfi1: symbol S_13; in cytosol; initial 0; levels 0-1. Uniprot ID: Q99684 Protein: Zinc finger protein Gfi-1 Gene: GFI1
- Flt3: symbol S_14; in cytosol; initial 0; levels 0-1. Uniprot ID: P36888 Protein: Receptor-type tyrosine-protein kinase FLT3 Gene: FLT3
- Csf1r: symbol S_15; in cytosol; initial 0; levels 0-1. Uniprot ID: P07333 Protein: Macrophage colony-stimulating factor 1 receptor Gene: CSF1R
- Ikzf1: symbol S_16; in cytosol; initial 0; levels 0-1. Uniprot ID: Q13422 Protein: DNA-binding protein Ikaros Gene: IKZF1
- Ets1: symbol S_17; in cytosol; initial 0; levels 0-1. Uniprot ID: P14921 Protein: Protein C-ets-1 Gene: ETS1
- Cebpa_gene: symbol S_18; in cytosol; initial 0; levels 0-1. Uniprot ID: P49715 Protein Name: CCAAT/enhancer-binding protein alpha Gene Name: CEBPA
- Pax5_gene: symbol S_19; in cytosol; initial 0; levels 0-1. Uniprot ID: Q02548 Protein: Paired box protein Pax-5 Gene: PAX5
- Pax5: symbol S_20; in cytosol; initial 0; levels 0-1. Uniprot ID: Q02548 Protein: Paired box protein Pax-5 Gene: PAX5 Activated form of Pax5 gene
- Cd19: symbol S_21; in cytosol; initial 0; levels 0-1. Uniprot ID: P15391 Protein: B-lymphocyte antigen CD19 Gene: CD19 Refers to the activated form of the gene.
- IL7r: symbol S_22; in cytosol; initial 0; levels 0-1. Uniprot ID: P16871 Protein: Interleukin-7 receptor subunit alpha Gene: IL7R
- Spi1_2: symbol S_23; in cytosol; initial 0; levels 0-1. Uniprot ID: P17947 Protein: Transcription factor PU.1 Gene: SPI1
- Mac1: symbol S_24; in cytosol; initial 0; levels 0-1. Uniprot ID: P11215 Protein: Integrin alpha-M Gene: ITGAM Activated from of the Mac1 gene
- Egr1: symbol S_25; in cytosol; initial 0; levels 0-1. Uniprot ID: P18146 Protein: Early growth response protein 1 Gene: EGR1
- Spi1: symbol S_26; in cytosol; initial 0; levels 0-1. Uniprot ID: P17947 Protein: Transcription factor PU.1 Gene: SPI1
- Pax5_protein_active: symbol S_27; in cytosol; initial 0; levels 0-1. Uniprot ID: Q02548 Protein: Paired box protein Pax-5 Gene: PAX5
- Runx1: symbol S_28; in cytosol; initial 0; levels 0-1. Uniprot ID: Q01196 Protein: Runt-related transcription factor 1 Gene: RUNX1
- Csf1r_activated: symbol S_29; in cytosol; initial 0; levels 0-1. Uniprot ID: P07333 Protein: Macrophage colony-stimulating factor 1 receptor Gene: CSF1R Activated form of CSF1R
- Mac1_gene: symbol S_30; in cytosol; initial 0; levels 0-1. Uniprot ID: P11215 Protein: Integrin alpha-M Gene: ITGAM
- CD19_gene: symbol S_31; in cytosol; initial 0; levels 0-1. Uniprot ID: P15391 Protein: B-lymphocyte antigen CD19 Gene: CD19
- E2A_protein_active: symbol S_32; in cytosol; initial 0; levels 0-1. Uniprot ID: P15923 Protein: Transcription factor E2-alpha Gene: TCF3
- Foxo1_gene: symbol S_33; in cytosol; initial 0; levels 0-1. Uniprot ID: Q12778 Protein: Forkhead box protein O1 Gene: FOXO1

Logical rules
- IL7r_activated: level 1 if S_3 = 1 and S_22 = 1; otherwise 0
   inputs: IL7 (activates), IL7r (activates)
   IL7 and IL7r activate IL7r_activated.
- Id2: level 1 if S_8 = 1 and not (S_13 = 1) and not (S_7 = 1) and S_26 = 1 and S_11 = 1; otherwise 0
   inputs: Gfi1 (inhibits), Spi1 (activates), Cebpb (activates), Cebpa (activates), Ebf1 (inhibits)
   Cebpb, Cebpa and Spi1 activate, unless Ebf1 and Gfi1 are active.
- E2A_gene: level 1 if S_16 = 1 and S_26 = 1 or S_16 = 1 and S_7 = 1 and S_27 = 1; otherwise 0
   inputs: Spi1 (activates), Ikzf1 (activates), Ebf1 (activates), Pax5_protein_active (activates)
   Ikzf1, Ebf1 and Pax5_protein_active activate E2A_gene. Ikzf1 and Spi1 activates E2A_gene.
- Ebf1_gene: level 1 if S_32 = 1 and S_17 = 1 and S_7 = 1 and S_9 = 1 and S_27 = 1 and (not (S_8 = 1) or not (S_11 = 1)) or S_32 = 1 and S_26 = 1 and S_17 = 1 and S_1 = 1 and S_28 = 1 and S_9 = 1 and (not (S_8 = 1) or not (S_11 = 1)); otherwise 0
   inputs: Ets1 (activates), Spi1 (activates), IL7r_activated (activates), Cebpb (inhibits), Cebpa (inhibits), E2A_protein_active (activates), Ebf1 (activates), Runx1 (activates), Foxo1 (activates), Pax5_protein_active (activates)
   E2A_protein_active along iwth Ebf1, Ets1, Foxo1 and Pax5_protein_active activate Ebf1_gene, unless Cebpa or Cebpb are active.
- Ebf1: level 1 if S_6 = 1; otherwise 0
   inputs: Ebf1_gene (activates)
   Ebf1_gene activates Ebf1.
- Cebpb: level 1 if S_23 = 1 and (S_8 = 1 or S_11 = 1); otherwise 0
   inputs: Cebpb (activates), Cebpa (activates), Spi1_2 (activates)
   Spi1_2 and Cebpa or Cebpb activate Cebpb.
- Foxo1: level 1 if S_12 = 1; otherwise 0
   inputs: Cebpa (inhibits), E2A (activates)
   E2A activates Foxo1, unless Cebpa is active.
- Mef2c: level 1 if S_26 = 1 and (not (S_8 = 1) or not (S_11 = 1)); otherwise 0
   inputs: Spi1 (activates), Cebpb (inhibits), Cebpa (inhibits)
   Spi1 activates Mef2c, unless Cebpa or Cebpb are active.
- Cebpa: level 1 if S_11 = 1 or S_18 = 1; otherwise 0
   inputs: Cebpa_gene (activates), Cebpa (activates)
   Cebpa or Cebpa_gene activate Cebpa.
- E2A: level 1 if S_5 = 1; otherwise 0
   inputs: E2A_gene (activates)
   E2A_gene activates E2A.
- Gfi1: level 1 if S_11 = 1 and not (S_25 = 1) or S_27 = 1 or S_16 = 1 and not (S_25 = 1); otherwise 0
   inputs: Egr1 (inhibits), Cebpa (activates), Ikzf1 (activates), Pax5_protein_active (activates)
   Pax5_protein_active activates Gfi1. Ikzf1 or Cebpa activate Gfi1, unless Egr1 is active.
- Flt3: level 1 if S_26 = 1 and not (S_27 = 1) and S_16 = 1; otherwise 0
   inputs: Spi1 (activates), Ikzf1 (activates), Pax5_protein_active (inhibits)
   Spi1 and Ikzf1 activate Flt3, unless Pax5_protein_active.
- Csf1r: level 1 if S_26 = 1 and not (S_27 = 1); otherwise 0
   inputs: Spi1 (activates), Pax5_protein_active (inhibits)
   Spi1 activates Csf1r unless Pax5_protein_active.
- Ikzf1: level 1 if S_10 = 1 or S_27 = 1; otherwise 0
   inputs: Mef2c (activates), Pax5_protein_active (activates)
   Mef2c or Pax5_protein_active activate Ikzf1.
- Ets1: level 1 if S_32 = 1; otherwise 0
   inputs: E2A_protein_active (activates)
   E2A_protein_active activates Ets1.
- Cebpa_gene: level 1 if S_26 = 1 and S_28 = 1 and not (S_9 = 1); otherwise 0
   inputs: Spi1 (activates), Runx1 (activates), Foxo1 (inhibits)
   Spi1 and Runx1 activates Cebpa_gene, unless Foxo1 is active.
- Pax5_gene: level 1 if S_7 = 1 and (not (S_8 = 1) or not (S_11 = 1)); otherwise 0
   inputs: Cebpb (inhibits), Cebpa (inhibits), Ebf1 (activates)
   Ebf1 activates Pax5_gene, unless Cebpa or Cebpb are active.
- Pax5: level 1 if S_19 = 1; otherwise 0
   inputs: Pax5_gene (activates)
   Pax5_gene activates Pax5.
- Cd19: level 1 if S_31 = 1; otherwise 0
   inputs: CD19_gene (activates)
   CD19_gene activates Cd19.
- IL7r: level 1 if S_7 = 1 and S_9 = 1 and (not (S_8 = 1) or not (S_11 = 1)) or S_26 = 1 and S_10 = 1 and (not (S_8 = 1) or not (S_11 = 1)); otherwise 0
   inputs: Spi1 (activates), Cebpb (inhibits), Mef2c (activates), Cebpa (inhibits), Ebf1 (activates), Foxo1 (activates)
   Ebf1 and Foxo1 activate IL7r, unless Cebpa or Cebpb are active. Spi1 and Mef2c activate IL7r, unless Cebpa or Cebpb are active.
- Spi1_2: level 1 if S_28 = 1 and S_26 = 1 and (not (S_16 = 1) and not (S_9 = 1) or not (S_13 = 1)) or S_28 = 1 and S_26 = 1 and S_29 = 1 and (S_8 = 1 or S_11 = 1); otherwise 0
   inputs: Gfi1 (inhibits), Spi1 (activates), Cebpb (activates), Cebpa (activates), Ikzf1 (inhibits), Csf1r_activated (activates), Runx1 (activates), Foxo1 (inhibits)
   Runx1, Cs1lr_activated, Spi1 and Cebpa or Cebpb activate Spi1_2. Runx1 and Spi1 activate Spi1_2, unless Gfi1 or Foxo1 and Ikzf1 are active.
- Mac1: level 1 if S_30 = 1; otherwise 0
   inputs: Mac1_gene (activates)
   Mac1_gene activates Mac1.
- Egr1: level 1 if S_27 = 1 or S_26 = 1 and not (S_13 = 1) or S_23 = 1; otherwise 0
   inputs: Gfi1 (inhibits), Spi1 (activates), Spi1_2 (activates), Pax5_protein_active (activates)
   Pax5_protein_active or Spi1_2 activate Egr1. Spi1 activates Egr1, unless Gfi1 is active.
- Spi1: level 1 if S_9 = 1 and S_16 = 1 and S_7 = 1 and (not (S_26 = 1) or not (S_28 = 1)) or S_26 = 1 and S_28 = 1 and (not (S_11 = 1) and not (S_29 = 1) or not (S_8 = 1) and not (S_29 = 1) or S_13 = 1) or S_26 = 1 and S_28 = 1 and S_16 = 1 and not (S_9 = 1); otherwise 0
   inputs: Gfi1 (activates), Spi1 (dual effect), Cebpb (inhibits), Cebpa (inhibits), Ikzf1 (activates), Csf1r_activated (inhibits), Ebf1 (activates), Runx1 (dual effect), Foxo1 (dual effect)
   Spi1 and Runx1 and (Gfi1 or not Cepbb and not Csf1r_activated or not Cebpa and not Csf1r_activated) activate Spi1. Foxo1, Ebf1 and Ikzf1 activate Spi1, unless Runx1 or Spi1 are active. Spi1, Runx1, Ikzf1 and not Foxo1 activate Spi1.
- Pax5_protein_active: level 1 if S_20 = 1 and not (S_4 = 1); otherwise 0
   inputs: Id2 (inhibits), Pax5 (activates)
   Pax5 activates Pax5_protein_active, unless Id2 is active.
- Runx1: level 1 if S_26 = 1; otherwise 0
   inputs: Spi1 (activates)
   Spi1 activates Runx1.
- Csf1r_activated: level 1 if S_15 = 1 and S_2 = 1; otherwise 0
   inputs: Csf1r (activates), Csf1 (activates)
   Csf1r and Csf1 activates Csf1r_activated.
- Mac1_gene: level 1 if S_26 = 1; otherwise 0
   inputs: Spi1 (activates)
   Spi1 activates Mac1_gene.
- CD19_gene: level 1 if S_27 = 1 and not (S_11 = 1); otherwise 0
   inputs: Cebpa (inhibits), Pax5_protein_active (activates)
   Pax5_protein_active activates the Cd19_gene, unless Cebpa is active.
- E2A_protein_active: level 1 if S_12 = 1 and not (S_4 = 1); otherwise 0
   inputs: Id2 (inhibits), E2A (activates)
   E2A activates E2A_protein_active, unless Id2 is active.
- Foxo1_gene: level 1 if S_32 = 1 and (not (S_8 = 1) or not (S_11 = 1)); otherwise 0
   inputs: Cebpb (inhibits), Cebpa (inhibits), E2A_protein_active (activates)
   E2A_protein_active activates Foxo1_gene, unless Cebpa or Cebpb is active.